ModelSEED biochemistry: compounds

queuosine(34) in tRNA(Asp) (cpd43268): reaction: GDP-mannose + queuosine(34) in tRNA(Asp) <=> GDP + H+ + O-4''-alpha-D-mannosylqueuosine(34) in tRNA(Asp) (rxn48792)
adenosine(57)/adenosine(58) in tRNA (cpd43269): reaction: 2 S-Adenosyl-L-methionine + adenosine(57)/adenosine(58) in tRNA <=> 2 S-Adenosyl-homocysteine + 2 H+ + N(1)-methyladenosine(57)/N(1)-methyladenosine(58) in tRNA (rxn51435)
N(1)-methyladenosine(57)/N(1)-methyladenosine(58) in tRNA (cpd43270): reaction: 2 S-Adenosyl-L-methionine + adenosine(57)/adenosine(58) in tRNA <=> 2 S-Adenosyl-homocysteine + 2 H+ + N(1)-methyladenosine(57)/N(1)-methyladenosine(58) in tRNA (rxn51435)
L-cysteinyl-tRNA(Pro) (cpd43283): reaction: H2O + L-cysteinyl-tRNA(Pro) <=> H+ + L-Cysteine + tRNA(Pro) (rxn49678)
tRNA(Asx) (cpd43284): reaction: ATP + L-Aspartate + tRNA(Asx) <=> PPi + AMP + L-aspartyl-tRNA(Asx) (rxn49202)
L-aspartyl-tRNA(Asx) (cpd43285): reaction: ATP + L-Aspartate + tRNA(Asx) <=> PPi + AMP + L-aspartyl-tRNA(Asx) (rxn49202)
tRNA(Glx) (cpd43287): reaction: ATP + L-Glutamate + tRNA(Glx) <=> PPi + AMP + L-glutamyl-tRNA(Glx) (rxn49205)
L-glutamyl-tRNA(Glx) (cpd43290): reaction: ATP + L-Glutamate + tRNA(Glx) <=> PPi + AMP + L-glutamyl-tRNA(Glx) (rxn49205)
L-histidyl-[translation elongation factor 2] (cpd43294): reaction: S-Adenosyl-L-methionine + L-histidyl-[translation elongation factor 2] <=> H+ + 5-Methylthioadenosine + 2-[(3S)-amino-3-carboxypropyl]-L-histidyl-[translation elongation factor 2] (rxn50545)
L-lysyl-[cytochrome c] (cpd43297): reaction: S-Adenosyl-L-methionine + L-lysyl-[cytochrome c] <=> S-Adenosyl-homocysteine + H+ + N(6)-methyl-L-lysyl-[cytochrome c] (rxn49615)
N(6)-methyl-L-lysyl-[cytochrome c] (cpd43298): reaction: S-Adenosyl-L-methionine + L-lysyl-[cytochrome c] <=> S-Adenosyl-homocysteine + H+ + N(6)-methyl-L-lysyl-[cytochrome c] (rxn49615)
N-terminal L-alpha-aminoacyl-[peptide] (cpd43299): reaction: alpha-Amino acid + an N-terminal (5-L-glutamyl)-[peptide] <=> 5-L-Glutamyl amino acid + N-terminal L-alpha-aminoacyl-[peptide] (rxn49578)
an N-terminal (5-L-glutamyl)-[peptide] (cpd43303): reaction: alpha-Amino acid + an N-terminal (5-L-glutamyl)-[peptide] <=> 5-L-Glutamyl amino acid + N-terminal L-alpha-aminoacyl-[peptide] (rxn49578)
[cypemycin](1-18)-L-Cys-L-Leu-L-Val-L-Cys (cpd43304): reaction: Sulfur-Acceptors + [cypemycin](1-18)-L-Cys-L-Leu-L-Val-L-Cys <=> CO2 + H2S + Donor-H2 + C(3,19),S(21)-[cypemycin](1-18)-L-Ala-L-Leu-N-thioethenyl-L-valinamide (rxn48653)
C(3,19),S(21)-[cypemycin](1-18)-L-Ala-L-Leu-N-thioethenyl-L-valinamide (cpd43305): reaction: Sulfur-Acceptors + [cypemycin](1-18)-L-Cys-L-Leu-L-Val-L-Cys <=> CO2 + H2S + Donor-H2 + C(3,19),S(21)-[cypemycin](1-18)-L-Ala-L-Leu-N-thioethenyl-L-valinamide (rxn48653)
(3S)-3-amino-3-(3-chloro-4,5-dihydroxyphenyl)propanoyl-[SgcC2 peptidyl-carrier protein] (cpd43306): reaction: O2 + FADH2 + (3S)-3-amino-3-(3-chloro-4-hydroxyphenyl)propanoyl-[SgcC2 peptidyl-carrier protein] <=> H2O + FAD + H+ + (3S)-3-amino-3-(3-chloro-4,5-dihydroxyphenyl)propanoyl-[SgcC2 peptidyl-carrier protein] (rxn51406)
(3S)-3-amino-3-(3-chloro-4-hydroxyphenyl)propanoyl-[SgcC2 peptidyl-carrier protein] (cpd43307): reaction: O2 + FADH2 + (3S)-3-amino-3-(3-chloro-4-hydroxyphenyl)propanoyl-[SgcC2 peptidyl-carrier protein] <=> H2O + FAD + H+ + (3S)-3-amino-3-(3-chloro-4,5-dihydroxyphenyl)propanoyl-[SgcC2 peptidyl-carrier protein] (rxn51406)
N-terminal L-alanyl-[cypemycin] (cpd43310): reaction: 2 S-Adenosyl-L-methionine + N-terminal L-alanyl-[cypemycin] <=> 2 S-Adenosyl-homocysteine + 3 H+ + N-terminal N,N-dimethyl-L-alanyl-[cypemycin] (rxn48904)
N-terminal N,N-dimethyl-L-alanyl-[cypemycin] (cpd43311): reaction: 2 S-Adenosyl-L-methionine + N-terminal L-alanyl-[cypemycin] <=> 2 S-Adenosyl-homocysteine + 3 H+ + N-terminal N,N-dimethyl-L-alanyl-[cypemycin] (rxn48904)
D-seryl-[protein] (cpd43313): reaction: L-seryl-[protein] <=> D-seryl-[protein] (rxn48636)
(11Z)-hexadecenoyl-[ACP] (cpd43315): reaction: H+ + Malonyl-acyl-carrierprotein- + (11Z)-hexadecenoyl-[ACP] <=> CO2 + ACP + 3-oxo-(13Z)-octadecenoyl-[ACP] (rxn48916)
3-oxo-(13Z)-octadecenoyl-[ACP] (cpd43316): reaction: H+ + Malonyl-acyl-carrierprotein- + (11Z)-hexadecenoyl-[ACP] <=> CO2 + ACP + 3-oxo-(13Z)-octadecenoyl-[ACP] (rxn48916)
[(1->4)-alpha-D-glucosyl](n+2) (cpd43328): reaction: Amylose + alpha-Maltose 1-phosphate <=> Phosphate + [(1->4)-alpha-D-glucosyl](n+2) (rxn51583)
(cis-prenyl)n-diphosphate (cpd43329): reaction: Isopentenyldiphosphate + (cis-prenyl)n-diphosphate <=> PPi + (cis-prenyl)(n+1)-diphosphate (rxn49227)
a 2-methoxy-6-all-trans-polyprenyl-1,4-benzoquinol (cpd43330): reaction: S-Adenosyl-L-methionine + a 2-methoxy-6-all-trans-polyprenyl-1,4-benzoquinol <=> S-Adenosyl-homocysteine + H+ + a 6-methoxy-3-methyl-2-all-trans-polyprenyl-1,4-benzoquinol (rxn49821)
3,4-dihydroxy-5-all-trans-polyprenylbenzoate (cpd43333): reaction: S-Adenosyl-L-methionine + 3,4-dihydroxy-5-all-trans-polyprenylbenzoate <=> S-Adenosyl-homocysteine + H+ + 3-methoxy,4-hydroxy-5-all-trans-polyprenylbenzoate (rxn51920)
3-methoxy,4-hydroxy-5-all-trans-polyprenylbenzoate (cpd43334): reaction: S-Adenosyl-L-methionine + 3,4-dihydroxy-5-all-trans-polyprenylbenzoate <=> S-Adenosyl-homocysteine + H+ + 3-methoxy,4-hydroxy-5-all-trans-polyprenylbenzoate (rxn51920)
[heparosan](n) (cpd43338): reaction: [heparosan](n) <=> [acharan](n) (rxn52112)
[acharan](n) (cpd43339): reaction: [heparosan](n) <=> [acharan](n) (rxn52112)
[(1->4)-beta-D-mannosyl](n-1) (cpd43341): reaction: Phosphate + [(1->4)-beta-D-mannosyl](n) <=> D-Mannose1-phosphate + [(1->4)-beta-D-mannosyl](n-1) (rxn52152)
[(1->4)-beta-D-mannosyl](n) (cpd43342): reaction: Phosphate + [(1->4)-beta-D-mannosyl](n) <=> D-Mannose1-phosphate + [(1->4)-beta-D-mannosyl](n-1) (rxn52152)
[(1->4)-beta-D-mannuronosyl](n+1) (cpd43344): reaction: GDP-D-mannuronate + [(1->4)-beta-D-mannuronosyl](n) <=> GDP + H+ + [(1->4)-beta-D-mannuronosyl](n+1) (rxn52363)
[(1->2)-beta-D-glucosyl](n-1) (cpd43346): reaction: Phosphate + [(1->2)-beta-D-glucosyl](n) <=> Glucose-1-phosphate + [(1->2)-beta-D-glucosyl](n-1) (rxn52491)
an archaeal dolichyl N-acetyl-alpha-D-glucosaminyl phosphate (cpd43347): reaction: UDP-2,3-diacetamido-2,3-dideoxy-alpha-D-glucuronate + an archaeal dolichyl N-acetyl-alpha-D-glucosaminyl phosphate <=> UDP + H+ + an archaeal dolichyl 3-O-(2,3-diacetamido-2,3-dideoxy- beta-D-glucuronosyl)-N-acetyl- alpha-D-glucosaminyl phosphate (rxn52472)
an archaeal dolichyl 3-O-(2,3-diacetamido-2,3-dideoxy- beta-D-glucuronosyl)-N-acetyl- alpha-D-glucosaminyl phosphate (cpd43348): reaction: UDP-2,3-diacetamido-2,3-dideoxy-alpha-D-glucuronate + an archaeal dolichyl N-acetyl-alpha-D-glucosaminyl phosphate <=> UDP + H+ + an archaeal dolichyl 3-O-(2,3-diacetamido-2,3-dideoxy- beta-D-glucuronosyl)-N-acetyl- alpha-D-glucosaminyl phosphate (rxn52472)
[(1->2)-beta-D-mannosyl](n-1) (cpd43350): reaction: Phosphate + [(1->2)-beta-D-mannosyl](n) <=> D-Mannose1-phosphate + [(1->2)-beta-D-mannosyl](n-1) (rxn52804)
(ethylene terephthalate)(n) (cpd43351): reaction: H2O + (ethylene terephthalate)(n) <=> H+ + 4-[(2-hydroxyethoxy)carbonyl]benzoate + (ethylene terephthalate)(n-1) (rxn52815)
(ethylene terephthalate)(n-1) (cpd43352): reaction: H2O + (ethylene terephthalate)(n) <=> H+ + 4-[(2-hydroxyethoxy)carbonyl]benzoate + (ethylene terephthalate)(n-1) (rxn52815)
[hyaluronan](n+1) (cpd43355): reaction: UDPglucuronate + N-acetyl-beta-D-glucosaminyl-(1->4)-[hyaluronan](n) <=> UDP + H+ + [hyaluronan](n+1) (rxn48761)
4-O-{[(2R)-2-alpha-D-glucosyl-1-glycerylphospho](n)-(2R)-1-glycerylphospho}-N-acetyl-beta-D-mannosaminyl-(1->4)-N-acetyl-alpha-D-glucosaminyl undecaprenyl diphosphate (cpd43357): reaction: UDP-glucose + 4-O-{[(2R)-1-glycerylphospho](n)-(2R)-1-glycerylphospho}-N-acetyl-beta-D-mannosaminyl-(1->4)-N-acetyl-alpha-D-glucosaminyl undecaprenyl diphosphate <=> UDP + H+ + 4-O-{[(2R)-2-alpha-D-glucosyl-1-glycerylphospho](n)-(2R)-1-glycerylphospho}-N-acetyl-beta-D-mannosaminyl-(1->4)-N-acetyl-alpha-D-glucosaminyl undecaprenyl diphosphate (rxn49015)
3-O-{[(1->4)-beta-D-GlcA-(1->4)-alpha-D-GlcNAc](n)-(1->4)-beta-D-GlcA-(1->3)-beta-D-Gal-(1->3)-beta-D-Gal-(1->4)-beta-D-Xyl}-L-seryl-[protein] (cpd43358): reaction: UDP-N-acetylglucosamine + 3-O-{[(1->4)-beta-D-GlcA-(1->4)-alpha-D-GlcNAc](n)-(1->4)-beta-D-GlcA-(1->3)-beta-D-Gal-(1->3)-beta-D-Gal-(1->4)-beta-D-Xyl}-L-seryl-[protein] <=> UDP + H+ + 3-O-{alpha-D-GlcNAc-[(1->4)-beta-D-GlcA-(1->4)-alpha-D-GlcNAc](n)-(1->4)-beta-D-GlcA-(1->3)-beta-D-Gal-(1->3)-beta-D-Gal-(1->4)-beta-D-Xyl}-L-seryl-[protein] (rxn49042)
an omega-aminoaldehyde (cpd43371): reaction: 2-Oxoglutarate + an alkane-alpha,omega-diamine <=> L-Glutamate + an omega-aminoaldehyde (rxn49195)
an omega-(methylsulfanyl)-2-oxoalkanoate (cpd43372): reaction: H2O + Acetyl-CoA + an omega-(methylsulfanyl)-2-oxoalkanoate <=> CoA + H+ + a 2-(omega-methylsulfanyl)alkylmalate (rxn52997)
[(1->4)-N-acetyl-beta-D-glucosaminyl](n-2) (cpd43376): reaction: H2O + Chitin <=> Chitobiose + [(1->4)-N-acetyl-beta-D-glucosaminyl](n-2) (rxn53001)
oxidized coenzyme F420-(gamma-L-Glu)(n+1) (cpd43382): reaction: L-Glutamate + GTP + oxidized coenzyme F420-(gamma-L-Glu)(n) <=> Phosphate + GDP + H+ + oxidized coenzyme F420-(gamma-L-Glu)(n+1) (rxn53105)
10-formyltetrahydrofolyl-(gamma-L-Glu)(n) (cpd43384): reaction: ATP + L-Glutamate + 10-formyltetrahydrofolyl-(gamma-L-Glu)(n) <=> ADP + Phosphate + H+ + 10-formyltetrahydrofolyl-(gamma-L-Glu)(n+1) (rxn53219)
[6)-beta-D-fructofuranosyl-(2->](n) alpha-D-glucopyranoside (cpd43385): reaction: Sucrose + [6)-beta-D-fructofuranosyl-(2->](n) alpha-D-glucopyranoside <=> D-Glucose + [6)-beta-D-fructofuranosyl-(2->](n+1) alpha-D-glucopyranoside (rxn48849)
[6)-beta-D-fructofuranosyl-(2->](n+1) alpha-D-glucopyranoside (cpd43386): reaction: Sucrose + [6)-beta-D-fructofuranosyl-(2->](n) alpha-D-glucopyranoside <=> D-Glucose + [6)-beta-D-fructofuranosyl-(2->](n+1) alpha-D-glucopyranoside (rxn48849)
a (Z)-omega-(methylsulfinyl)-alkyl-glucosinolate (cpd43395): reaction: NADPH + O2 + H+ + a (Z)-omega-(methylsulfanyl)-N-sulfo-alkylhydroximate S-glucoside <=> H2O + NADP + a (Z)-omega-(methylsulfinyl)-alkyl-glucosinolate (rxn51504)
(6R)-5,10-methylenetetrahydrofolyl-(gamma-L-Glu)(n+1) (cpd43397): reaction: ATP + L-Glutamate + (6R)-5,10-methylenetetrahydrofolyl-(gamma-L-Glu)(n) <=> ADP + Phosphate + H+ + (6R)-5,10-methylenetetrahydrofolyl-(gamma-L-Glu)(n+1) (rxn53220)
an S-[(1E)-1-(hydroxyimino)-omega-(methylsulfanyl)alkyl]-L-cysteinylglycine (cpd43398): reaction: H2O + an S-[(1E)-1-(hydroxyimino)-omega-(methylsulfanyl)alkyl]-L-glutathione <=> L-Glutamate + an S-[(1E)-1-(hydroxyimino)-omega-(methylsulfanyl)alkyl]-L-cysteinylglycine (rxn53356)
[4)-beta-D-GlcA-(1->4)-2-O-Ac-beta-D-GlcA-(1->4)-beta-D-Glc-(1->4)-[3-O-(CH3CH(OH)CH2C(O))-(R)-4,6-CH3(COO(-))C-beta-D-Gal-(1->3)-(S)-4,6-CH3(COO(-))C-beta-D-Glc-(1->4)-beta-D-Glc-(1->4)-beta-D-Glc-(1->6)]-2-O-Ac-alpha-DGlc-(1->](n) (cpd43399): reaction: Phosphoenolpyruvate + [4)-beta-D-GlcA-(1->4)-2-O-Ac-beta-D-GlcA-(1->4)-beta-D-Glc-(1->4)-[3-O-(CH3CH(OH)CH2C(O))-(R)-4,6-CH3(COO(-))C-beta-D-Gal-(1->3)-beta-D-Glc-(1->4)-beta-D-Glc-(1->4)-beta-D-Glc-(1->6)]-2-O-Ac-alpha-DGlc-(1->](n) <=> Phosphate + [4)-beta-D-GlcA-(1->4)-2-O-Ac-beta-D-GlcA-(1->4)-beta-D-Glc-(1->4)-[3-O-(CH3CH(OH)CH2C(O))-(R)-4,6-CH3(COO(-))C-beta-D-Gal-(1->3)-(S)-4,6-CH3(COO(-))C-beta-D-Glc-(1->4)-beta-D-Glc-(1->4)-beta-D-Glc-(1->6)]-2-O-Ac-alpha-DGlc-(1->](n) (rxn50050)
[(1->2)-beta-D-glucosyl](n+1) (cpd43400): reaction: UDP-glucose + [(1->2)-beta-D-glucosyl](n) <=> UDP + H+ + [(1->2)-beta-D-glucosyl](n+1) (rxn53417)
a prenal (cpd43401): reaction: H2O + O2 + an S-prenyl-L-cysteine <=> H2O2 + L-Cysteine + a prenal (rxn53590)
an S-prenyl-L-cysteine (cpd43402): reaction: H2O + O2 + an S-prenyl-L-cysteine <=> H2O2 + L-Cysteine + a prenal (rxn53590)